Ortholog: cytochrome c oxidase subunit 6b
KEGG ortholog K02267
Symbol: COX6B

[Pathways]
- Oxidative phosphorylation (map00190)
- Metabolic pathways (map01100)
- Cardiac muscle contraction (map04260)
- Thermogenesis (map04714)
- Non-alcoholic fatty liver disease (map04932)
- Alzheimer disease (map05010)
- Parkinson disease (map05012)
- Amyotrophic lateral sclerosis (map05014)
- Huntington disease (map05016)
- Prion disease (map05020)
- Pathways of neurodegeneration - multiple diseases (map05022)
- Chemical carcinogenesis - reactive oxygen species (map05208)
- Diabetic cardiomyopathy (map05415)

[Modules]
- Cytochrome c oxidase (M00154)

[Diseases]
- Cytochrome c oxidase (COX) deficiency (H01368)

[Genes in model organisms]
- Homo sapiens (human): COX6B2, COX6B1
- Mus musculus (house mouse): Cox6b1, Cox6b2
- Drosophila melanogaster (fruit fly): COX6B
- Caenorhabditis elegans (nematode): cox-6B
- Saccharomyces cerevisiae (budding yeast): COX12
- Arabidopsis thaliana (thale cress): COX6B, AT1G32710, AT4G28060, AT5G57815
- Rattus norvegicus (rat): 120103152, Cox6b2, Cox6b1
- Danio rerio (zebrafish): cox6b2, cox6b1
- Schizosaccharomyces pombe (fission yeast): cox12
- Oryza sativa japonica (Japanese rice): 4330974, 4333018, 4336292, 4343941

[Cross-references]
- TC: 3.D.4.11 3.D.4.8

[References]
- Carrero-Valenzuela RD et al. Human cytochrome c oxidase subunit VIb: characterization and mapping of a multigene family. Gene 102:229-36 (1991) PMID:1651883
